pentose phosphate pathway (oxidative branch) I in an organism that the file does not name
Subsystem of OptFlux repository model iCyj826, a genome-scale metabolic model of an organism that the file does not name. It holds 1 reaction and 1 gene.
The model file names no subsystems; reactions are grouped by the subsystem or pathway that their identifiers have in BiGG, VMH, KEGG or MetaCyc, so a group may be only a fragment of its pathway.

reaction | equation | compartment | EC | gene rule | PMID
rxn00604: D-Glucose-6-phosphate:NADP+ 1-oxoreductase | NADP + D-glucose-6-phosphate ⇌ H+ + NADPH + 6-phospho-D-glucono-1-5-lactone | cytosol | 1.1.1.49 | Cyan7822_4173 | -